A biosynthetic gene cluster
Organism: Tannerella forsythia (NCBI taxon 28112)
Biosynthetic class: other
Locus: JUET01000030.1, positions 26728-37883
Annotation: completeness unknown, quality questionable.

Genes, in cluster order
- Tanf_01185 (KKY62496.1): UDP-N-acetylglucosamine 4,6-dehydratase. predicted role: biosynthetic, additional; domain order NAD_binding_4
- Tanf_01190 (KKY62497.1): pyridoxal-5'-phosphate-dependent protein. predicted role: biosynthetic, additional; domain order Aminotran_1_2
- Tanf_01195 (KKY62550.1): hypothetical protein. predicted role: biosynthetic, additional
- Tanf_01200 (KKY62498.1): LPS biosynthesis protein
- Tanf_01205 (KKY62499.1): aminotransferase class III. predicted role: biosynthetic, additional; domain order Aminotran_3
- Tanf_01220 (KKY62500.1): lactoylglutathione lyase
- Tanf_01225 (KKY62501.1): hypothetical protein. predicted role: biosynthetic, additional; domain order FkbH
- Tanf_01230 (KKY62502.1): acyl carrier protein. predicted role: biosynthetic, additional; domain order PP-binding
- Tanf_01240 (KKY62503.1): N-acetylneuraminate synthase

References: PMID 27986835, doi:10.1128/aem.01801-17

This cluster makes pseudaminic acid (MIBiG BGC0001747).

Compounds
- pseudaminic acid: C13H21N2O8-, 333.1303 Da; SMILES C[C@@H]([C@@H]([C@H]1[C@H]([C@H](C[C@](O1)(C(=O)[O-])O)O)NC(=O)C)NC(=O)C)O; bioactivity: antibacterial